MNXR156799: L Glycinylmethionine exchange

Reaction: L Glycinylmethionine (MNXM1093070) [side 1] = L Glycinylmethionine (MNXM1093070) [side 2]
Mass and charge balanced. Transport between compartments.

The same reaction in each source database:
- BiGG EX_glymet_e (L Glycinylmethionine exchange): L Glycinylmethionine [model boundary] = L Glycinylmethionine [extracellular]
- BiGG GLYMETtex (L Glycinylmethionine transport via diffusion extracellular to periplasm): L Glycinylmethionine [periplasm] = L Glycinylmethionine [extracellular]
